A drug

Properties
- Formula: C19H25NO. HBr
- Exact mass: 363.1198
- Mol weight: 364.32

Efficacy
- Antipsychotic

Targets
- DRD2

Pathways of the targets
- Neuroactive ligand-receptor interaction (hsa04080)
- Dopaminergic synapse (hsa04728)

The drug described above: Alentemol hydrobromide (USAN)
KEGG drug D02634

Classification
- Target-based classification of drugs > G Protein-coupled receptors > Rhodopsin family > Dopamine > DRD2

Cross-references
- CAS: 112892-81-6
- PubChem: 17396804
- LigandBox: D02634
